MNXR138806: R total flux

Reaction: R group 4 Coenzyme A homo sapiens = Rtotalcoa c
Not balanced or not checked.
Compounds:
- R group 4 Coenzyme A homo sapiens (MNXM4799; biggM:R4coa_hs)
- Rtotalcoa c (MNXM4801; biggM:Rtotalcoa), C22H31N7O17P3S*, charge -4, SMILES [*]C(=O)SCCNC(=O)CCNC(=O)[C@H](O)C(C)(C)COP(=O)([O-])OP(=O)([O-])OC[C@H]1O[C@@H](N2C=NC3=C2N=CN=C3N)[C@H](O)[C@@H]1OP(=O)([O-])[O-]

The same reaction in each source database:
- BiGG RTOT4 (R total flux): Rtotalcoa c = R group 4 Coenzyme A homo sapiens
